Organism: Homo sapiens
Source: UniProt family, family

Members (14):
1. SLC16A1, SLC16A10, SLC16A11, SLC16A12, SLC16A13, SLC16A14, SLC16A2, SLC16A3, SLC16A4, SLC16A5, SLC16A6, SLC16A7, SLC16A8, SLC16A9

Category: Major facilitator superfamily, Monocarboxylate porter (TC 2.A.1.13)